EC 3.2.1.88: non-reducing end beta-L-arabinopyranosidase (BRENDA)
Reaction: removal of a terminal beta-L-arabinopyranose residue from the non-reducing end of its substrate
Synonyms: arabinosidase,beta-L-, beta-L-arabinosidase, vicianosidase

Dey, P.M. Further characterization of beta-L-arabinosidase from Cajanus indicus (1983), Biochim. Biophys. Acta, 746, 8-13.
Organisms: Cajanus indicus
Substrates and products: p-nitrophenyl beta-L-arabinoside + H2O -> p-nitrophenol + beta-L-arabinose
KM: very small effect of pH in the range 2.5-7.2, no influence of alcohols on Km; 0.8 mM for p-nitrophenyl beta-L-arabinoside
Source tissue: seed
Temperature optimum: 30 °C (assay at)
Thermal stability: 4-40 °C
Oxidation stability: photooxidation in presence of methylene blue

Dey, P.M. beta-L-Arabinosidase from Cajanus indicus: a new enzyme (1973), Biochim. Biophys. Acta, 302, 393-398.
Organisms: Cajanus indicus
Substrates and products: no hydrolysis of: p-nitrophenyl alpha-D-galactoside, p-nitrophenyl alpha-D-fucoside, p-nitrophenyl beta-D-galactoside; p-nitrophenyl beta-L-arabinoside + H2O -> p-nitrophenol + beta-L-arabinose
KM: 0.83 mM for p-nitrophenyl-beta-L-arabinoside
Source tissue: seed
Molecular weight: 25900 Da (gel filtration)
pH optimum: 3-4.6
pH range: 2-6.5
Temperature optimum: 30 °C (assay at)
pH stability: 2-6.5 (30°C, 30 min)

Jacobson, R.L.; Studentsky, L.; Schlein, Y. Glycolytic and chitinolytic activities of Phlebotomus papatasi (Diptera: Psychodidae) from diverse ecological habitats (2007), Folia Parasitol., 54, 301-309.
Organisms: Phlebotomus papatasi
Protein: desert and oasis flies studied, male and female, Neot Hakikar (oasis), Jordan Valley spring (wet), Kfar Adumim starved (arid), Jordan Valley autumn (arid)
Substrates and products: 4-nitrophenyl-alpha-arabinopyranoside + H2O -> ? (activity measured in whole fly homogenates, substrate concentration of 60 mM in acetate phospate buffer used)
Specific activity: assay described, activity measured in whole body homogenates of 10 to 15 male and female flies before and after sucrose meals, monitoring by spectroscopy, values of relative activity shown
Source tissue: whole body (whole fly homogenates)
pH optimum: 5.7 (assay at, pH-optimum estimated for)
Application: analysis (comparison of glycolytic and chitinolytic enzyme activities between desert and oasis flies of Phlebotomus papatasi to evaluate potential differences in susceptibility to infection with Leishmania major)
Names used: beta-L-arabinosidase

Wefers, D.; Dong, J.; Abdel-Hamid, A.M.; Paul, H.M.; Pereira, G.V.; Han, Y.; Dodd, D.; Baskaran, R.; Mayer, B.; Mackie, R.I.; Cann, I. Enzymatic mechanism for arabinan degradation and transport in the thermophilic bacterium Caldanaerobius polysaccharolyticus (2017), Appl. Environ. Microbiol., 83, e00794-17 .
Organisms: Caldanaerobius polysaccharolyticus
Substrates and products: 4-nitrophenyl beta-L-arabinopyranoside + H2O -> 4-nitrophenol + beta-L-arabinopyranose (highest activity); arabinan + H2O -> ? (very low activity); debranched arabinan + H2O -> ? (low activity); no activity with 4-nitrophenyl alpha-L-arabinofuranoside and arabino-oligosaccharide A-5b (composed of an alpha-1,5-linked trisaccharide replaced with a beta-1,3-linked arabinobiose side chain at position O-3)
KM: 3.3 mM for 4-nitrophenyl beta-L-arabinopyranoside (at pH 5.5 and 60°C)
kcat: 11.8 s-1 for 4-nitrophenyl beta-L-arabinopyranoside (at pH 5.5 and 60°C)
kcat/KM: 3.6 mM-1 s-1 for 4-nitrophenyl beta-L-arabinopyranoside (at pH 5.5 and 60°C)
pH optimum: 5.5
Temperature optimum: 60 °C
Thermal stability: 65-70 °C (the enzyme retains most of its activity at 65°C and 70°C for 1 h, but longer incubation times at all temperatures lead to drastic decreases of activity. After 10 min at 80°C, the enzyme shows at least 75% activity)
Names used: Abp27A; beta-arabinopyranosidase